Binding of agonist, Angiotensin II receptor type 1 receptor (AT1R) leads to Increase, Reactive oxygen species
Key event relationship 2319, AOP-Wiki
Upstream event: Binding of agonist, Angiotensin II receptor type 1 receptor (AT1R)
Downstream event: Increase, Reactive oxygen species

Part of:
- Binding to ACE2 leading to lung fibrosis (AOP 319)
- Angiotensin II type 1 receptor (AT1R) agonism leading to lung fibrosis (AOP 382)